Pathway figure: IL-17A-orchestrated cycle of cellular crosstalk driving pathological airway remodeling and alveolar destruction
Paper: Dual role of IL-17A in COPD: amplifier of inflammatory cascades and mediator of airway remodeling and alveolar destruction. Lanying Zhang, et al. Front Immunol. 2026 May 29;17(NA). PMC13259737, F2
Text mining of the figure suggests these Homo sapiens genes: GPX4, ADAM9, EGFR, MUC5AC, CDH1, CXCR4, CXCR2, RHOA, ROCK2, MTOR, CXCL12, NR1D1

Caption: The IL-17A-orchestrated cycle of cellular crosstalk driving pathological airway remodeling and alveolar destruction. A multi-layered interaction network links immune dysregulation to structural deterioration across two distinct anatomical compartments. (Alveolar Destruction Zone) In the ferroptosis zone, IL-17A suppresses GPX4 via the p38 MAPK pathway, culminating in lipid peroxidation and alveolar epithelial cell rupture, leading to increased mean linear intercept (Lm). The released damage-associated molecular patterns (DAMPs) and reactive oxygen species (ROS) further amplify neutrophil activation. ADAM9 also exerts cytotoxic effects in this compartment by cleaving EGFR, contributing to alveolar epithelial death. (Airway Remodeling Zone) ADAM9-mediated EGFR transactivation drives MUC5AC hypersecretion. CXCL12/CXCR4 signaling promotes epithelial-mesenchymal transition (EMT). (Middle Layer) Pathogenic neutrophils form a self-perpetuating cycle by releasing neutrophil extracellular traps (NETs) that physically capture IL-17A. This localized cytokine reservoir sustains neutrophil recruitment and activation. Airway epithelial and stromal cells secrete G-CSF, which polarizes neutrophils toward a long-lived pathogenic phenotype. (Bottom Layer) In the stromal compartment, IL-17A and active TGF-β (cleaved by neutrophil-derived NE and MMP-9) stimulate fibroblasts. IL-17A activates the PI3K/AKT/mTOR axis, which suppresses autophagy; the resulting loss of autophagic clearance permits pathological accumulation of collagen and proteoglycans (decorin, lumican). NR1D1, normally restraining fibroblast proliferation, is suppressed by IL-17A, thereby releasing this brake, leading to airway narrowing. IL-17A also acts on airway smooth muscle (ASM), promoting proliferation (ERK1/2), migration (GRO/CXCR2), pro-inflammatory CXCL-8 secretion (TNF-α/IL-1β synergy), and contractility (RhoA/ROCK2-mediated calcium sensitization), collectively contributing to airway hyperresponsiveness and increased airway resistance. ADAM9, A disintegrin and metalloproteinase domain-containing protein 9; ASM, Airway smooth muscle; CXCL-8, C-X-C motif chemokine ligand 8; CXCL12, C-X-C motif chemokine ligand 12; CXCR2, C-X-C motif chemokine receptor 2; CXCR4, C-X-C motif chemokine receptor 4; DAMPs, Damage-associated molecular patterns; EGFR, Epidermal growth factor receptor; EMT, Epithelial-mesenchymal transition; ERK1/2, Extracellular signal-regulated kinase 1/2; G-CSF, Granulocyte colony-stimulating factor; GPX4, Glutathione peroxidase 4; GRO, Growth-related oncogene; IL-1β, Interleukin-1 beta; IL-17A, Interleukin-17A; Lm, Mean linear intercept; MMP-9, Matrix metalloproteinase-9; MUC5AC, Mucin 5AC, oligomeric mucus/gel-forming; NE, Neutrophil elastase; NETs, Neutrophil extracellular traps; NR1D1, Nuclear receptor subfamily 1 group D member 1 (also known as Rev-erbα); p38 MAPK, p38 mitogen-activated protein kinase; PI3K/AKT/mTOR, Phosphoinositide 3-kinase/Protein kinase B/Mammalian target of rapamycin; RhoA, Ras homolog family member A; ROS, Reactive oxygen species; ROCK2, Rho-associated coiled-coil containing protein kinase 2; TGF-β, Transforming growth factor-beta; TNF-α, Tumor necrosis factor alpha
